EC 3.2.2.14: NMN nucleosidase

Other names: NMNase
Class: Hydrolases (EC 3.-.-.-) > Glycosylases (EC 3.2.-.-) > Hydrolyzing N-glycosyl compounds (EC 3.2.2.-)
Reaction catalysed:
- beta-nicotinamide D-ribonucleotide + H2O = D-ribose 5-phosphate + nicotinamide + H(+)
Rhea reactions: beta-nicotinamide D-ribonucleotide + H2O = D-ribose 5-phosphate + nicotinamide + H(+) (RHEA:23140)
Comments:
- The enzyme is thought to participate in an NAD(+)-salvage pathway.
- In eukaryotic organisms this activity has been attributed to EC 3.2.2.6.
